1-deoxy-D-xylulose 5-phosphate biosynthesis in Histophilus somni (strain 2336) (Haemophilus somnus)

Class: Metabolic intermediate biosynthesis

Sub-pathway: 1-deoxy-D-xylulose 5-phosphate from D-glyceraldehyde 3-phosphate and pyruvate
Step 1 of 1: 1-deoxy-D-xylulose-5-phosphate synthase, gene dxs (HSM_1383), UniProt B0UUA4, EC 2.2.1.7
  D-glyceraldehyde 3-phosphate + pyruvate + H(+) = 1-deoxy-D-xylulose 5-phosphate + CO2 [RHEA:12605]
  Cofactors: Mg(2+), thiamine diphosphate
  Function: Catalyzes the acyloin condensation reaction between C atoms 2 and 3 of pyruvate and glyceraldehyde 3-phosphate to yield 1-deoxy-D-xylulose-5-phosphate (DXP).
  Evidence for the pathway: by sequence model
